Reaction: 1,2-Diacyl-sn-glycerol(22:6(4Z,7Z,10Z,13Z,16Z,19Z)/16:1(9Z)) + ATP = 1-4,7,10,13,16,19-docosahexaenoyl-2-9-hexadecenoyl-sn-glycerol-3-phosphate + ADP
Not balanced or not checked.

The same reaction in each source database:
- BiGG: ADP C10H12N5O10P2 + H+ + 1-4,7,10,13,16,19-docosahexaenoyl-2-9-hexadecenoyl-sn-glycerol-3-phosphate = ATP C10H12N5O13P3 + 1,2-Diacyl-sn-glycerol(22:6(4Z,7Z,10Z,13Z,16Z,19Z)/16:1(9Z))

Names: Diacylglycerol kinase(22:6(4Z,7Z,10Z,13Z,16Z,19Z)/16:1(9Z))

Source identifiers: BiGG DAGK_DHA_HDE_c
MetaNetX MNXR155584
